Organism: Canis lupus familiaris (Dog) (Canis familiaris)

Member: 4-galactosyl-N-acetylglucosaminide 3-alpha-L-fucosyltransferase 9, gene FUT9, UniProt Q659L1, EC 2.4.1.152
  a beta-D-galactosyl-(1->4)-N-acetyl-beta-D-glucosaminyl derivative + GDP-beta-L-fucose => a beta-D-galactosyl-(1->4)-[alpha-L-fucosyl-(1->3)]-N-acetyl-beta-D-glucosaminyl derivative + GDP + H(+) [RHEA:14257]
  an alpha-Neu5Ac-(2->3)-beta-D-Gal-(1->4)-beta-D-GlcNAc-(1->3)-beta-D-Gal-(1->4)-beta-D-GlcNAc derivative + GDP-beta-L-fucose => an alpha-Neu5Ac-(2->3)-beta-D-Gal-(1->4)-beta-D-GlcNAc-(1->3)-beta-D-Gal-(1->4)-[alpha-L-Fuc-(1->3)]-beta-D-GlcNAc derivative + GDP + H(+) [RHEA:68044]
  alpha-N-glycoloylneuraminosyl-(2->3)-beta-D-galactosyl-(1->4)-N-acetyl-beta-D-glucosaminyl-(1->3)-beta-D-galactosyl-(1->4)-N-acetyl-beta-D-glucosaminyl-(1->3)-beta-D-galactosyl-(1->4)-beta-D-glucosyl-(1<->1')-ceramide + GDP-beta-L-fucose => alpha-N-glycoloylneuraminosyl-(2->3)-beta-D-galactosyl-(1->4)-N-acetyl-beta-D-glucosaminyl-(1->3)-beta-D-galactosyl-(1->4)-[alpha-L-fucosyl-(1->3)]-N-acetyl-beta-D-glucosaminyl-(1->3)-beta-D-galactosyl-(1->4)-beta-D-glucosyl-(1<->1')-ceramide + GDP + H(+) [RHEA:48388]
  alpha-D-galactosyl-(1->3)-beta-D-galactosyl-(1->4)-N-acetyl-beta-D-glucosaminyl-(1->3)-beta-D-galactosyl-(1->4)-beta-D-glucosyl-(1<->1')-ceramide + GDP-beta-L-fucose => a neolactoside IV(3)-alpha-Gal,III(3)-alpha-Fuc-nLc4Cer + GDP + H(+) [RHEA:48380]
  a neolactoside nLc4Cer + GDP-beta-L-fucose => a neolactoside III(3)-alpha-Fuc-nLc4Cer + GDP + H(+) [RHEA:48376]
  an N-acetyl-alpha-neuraminyl-(2->3)-beta-D-galactosyl-(1->4)-N-acetyl-beta-D-glucosaminyl derivative + GDP-beta-L-fucose => an alpha-Neu5Ac-(2->3)-beta-D-Gal-(1->4)-[alpha-L-Fuc-(1->3)]-beta-D-GlcNAc derivative + GDP + H(+) [RHEA:56076]
  beta-D-Gal-(1->4)-beta-D-GlcNAc-(1->3)-beta-D-Gal-(1->4)-D-Glc + GDP-beta-L-fucose => beta-D-Gal-(1->4)-[alpha-L-Fuc-(1->3)]-beta-D-GlcNAc-(1->3)-beta-D-Gal-(1->4)-D-Glc + GDP + H(+) [RHEA:77187]
  an alpha-L-Fuc-(1->2)-beta-D-Gal-(1->4)-beta-D-GlcNAc derivative + GDP-beta-L-fucose => an alpha-L-Fuc-(1->2)-beta-D-Gal-(1->4)-[alpha-L-Fuc-(1->3)]-beta-D-GlcNAc derivative + GDP + H(+) [RHEA:77191]
  Regulation: Activated by Mn2+.
  Location: Golgi apparatus, trans-Golgi network membrane; Single-pass type II membrane protein. Golgi apparatus membrane
  Function: Catalyzes alpha(1->3) linkage of fucosyl moiety transferred from GDP-beta-L-fucose to N-acetyl glucosamine (GlcNAc) within type 2 lactosamine (LacNAc, beta-D-Gal-(1->4)-beta-D-GlcNAc-) glycan attached to glycolipids and N- or O-linked glycoproteins. Fucosylates distal type 2 LacNAc and its fucosylated (H-type 2 LacNAc) and sialylated (sialyl-type 2 LacNAc) derivatives to form Lewis x (Lex) (CD15) and Lewis y (Ley) antigenic epitopes involved in cell adhesion and differentiation (By similarity). Generates Lex epitopes in the brain, presumably playing a role in the maintenance of neuronal stemness and neurite outgrowth in progenitor neural cells (By similarity). Fucosylates the internal type 2 LacNAc unit of the polylactosamine chain to form VIM-2 antigen that serves as recognition epitope for SELE (By similarity). Can also modify milk oligosaccharides in particular type 2 tetrasaccharide LNnT (By similarity).
  Evidence for the pathway: by similarity

Pathway: Glycolipid biosynthesis in Canis lupus familiaris (Dog) (Canis familiaris).
